Relations of Homo sapiens HRAS in Comparative Toxicogenomics Database, through Pathway Commons
Pathway Commons computed the links between genes from records about chemicals. Many just mean that two genes share a chemical or a treatment in the cited papers.

HRAS catalyses a step that precedes the step catalysed by CBLIF [PMID 11750760, 14971653]; IL1B [PMID 22307971]; SOD2 [PMID 11313892, 15964507, 16619034, 17895890, 18930813, 19265433 and 2 more].
HRAS changes the state of ATP5PF [PMID 15949477, 22307971]; BCL2 [PMID 17136320, 22307971]; BID [PMID 14971653, 19464277, 22307971, 23660334, 25448439]; CASP3 [PMID 14971653, 15831465, 17301063, 19464277, 19556603, 22307971 and 5 more]; CASP7 [PMID 14971653, 17301063]; CCL2 [PMID 11313892, 19158351]; CDH1 [PMID 14971653, 23518002]; CDH5 [PMID 24211779]; CTNNB1 [PMID 14971653, 27323401]; CXCL8 [PMID 14971653, 25448439]; HDAC1 [PMID 14971653, 23518002]; HPRT1 [PMID 1423875, 7508562, 14971653, 17169990]; IL1B [PMID 14971653, 25448439]; IL2 [PMID 22307971, 22429591]; IL6 [PMID 14971653, 25448439]; JUN [PMID 11889192]; MAP3K5 [PMID 14971653, 19703554]; MAPK1 [PMID 3287375, 8635462, 10228164, 11689445, 11726503, 11889192 and 37 more]; MAPK3 [PMID 3287375, 11889192, 15035987, 15630448, 16364920, 16879721 and 30 more]; MIR21 [PMID 14971653, 27323401]; MMP2 [PMID 11929863, 17561096, 22307971]; MT1A [PMID 12716893, 14971653]; MTF1 [PMID 12716893, 14971653]; MYC [PMID 14971653, 27323401]; NFE2L2 [PMID 14971653, 30715550].
HRAS changes the state of PARP1 [PMID 14971653, 15831465, 15966574, 17301063, 22307971, 24100277]; PLAUR [PMID 14971653, 27323401]; PRNP [PMID 19697239, 22307971]; PTK2 [PMID 14971653, 15966574, 16124896, 16166740, 17888894, 19459161 and 13 more]; RAF1 [PMID 1386920, 1639773, 1708096, 1990291, 1996324, 7758431 and 49 more]; RPS6; SERPINE1 [PMID 11313892, 11681624, 14971653]; SIRT3 [PMID 14971653, 30715550]; STAT3 [PMID 14971653, 27323401]; TCF4 [PMID 14971653, 27323401]; TGFB1 [PMID 11313892, 19268487]; TNF [PMID 14971653, 25448439]; TP53 [PMID 10574974, 14971653, 17136320, 22307971, 22791815, 22886373]; TXN [PMID 14971653, 19703554].
HRAS controls consumption of 4-nitrophenol [PMID 11695553]; diquat [PMID 11313892, 14971653]; ethanol [PMID 22307971]; paraquat [PMID 11313892, 14971653].
HRAS controls expression of ATG5 [PMID 11889192]; CCND1 [PMID 11307925, 20043093]; CDK2 [PMID 18296682, 18951945]; CDK4 [PMID 18296682, 18951945]; CDKN1A [PMID 11889192, 18296682, 18951945]; CFTR [PMID 11889192]; FOXM1; MIR146A; NFE2L2; NOX1 [PMID 22307971]; PMAIP1; PRDX1; PTGS2 [PMID 20043093]; SLC30A10 [PMID 18829283]; TP53 [PMID 11889192]; VEGFA.
HRAS controls production of chromium(6+) [PMID 14971653]; hydroxyl [PMID 14971653]; reactive oxygen species [PMID 22307971]; superoxide [PMID 11313892].
HRAS has its expression controlled by PARP1 [PMID 26047893].
HRAS has its state changed by ABCB1 [PMID 25728017, 28903495]; ABCC1 [PMID 9345283, 12485947, 12504668, 15498506, 15561710, 15845416 and 1 more]; ABCG2 [PMID 9345283, 20332504]; AKR7A2 [PMID 9345283, 22001351]; ALAD [PMID 16341691, 19515364, 20510440, 28903495, 30025905, 30081045]; ALDH2 [PMID 28212632, 28903495]; ATOX1 [PMID 10334203, 11275476, 32278528]; ATP7A [PMID 10334203, 11275476, 11350187, 14985339, 15467011, 15923132 and 6 more]; ATP7B [PMID 9345283, 10334203, 11275476, 16549536, 24368744, 24522273 and 1 more]; BACH1 [PMID 28903495, 36096218]; BGN [PMID 9345283, 35234341]; BMI1 [PMID 9345283, 21445297]; CAT [PMID 10334203]; CLDN3 [PMID 10334203, 11275476, 23053666]; CLDN4 [PMID 10334203, 11275476, 23053666]; CXCL8 [PMID 9345283, 28238931]; CYP1A1 [PMID 9345283, 35395335]; CYP1A2 [PMID 9345283, 31102647]; CYP2C19 [PMID 9345283, 31102647]; CYP2D6 [PMID 9345283, 21402134, 26047893, 31102647]; CYP2E1 [PMID 9345283, 10573527, 15051535, 26047893]; CYP3A4 [PMID 9345283, 21402134, 25451576, 26047893, 27485346, 31102647]; CYP3A5 [PMID 9345283, 21402134, 26047893, 26302866]; DEK [PMID 9345283, 28558019]; EGF [PMID 1371879, 1377053, 1569084, 1645724, 1721591, 1898771 and 118 more].
HRAS has its state changed by EPO [PMID 1371879, 1377053, 1569084, 1721591, 1898771, 7637786 and 97 more]; GCLC [PMID 9345283, 11673643, 12504668, 16599007, 17724089, 18556457 and 2 more]; GCLM [PMID 9345283, 12975258, 17724089, 25728017, 28903495, 32715377]; GSK3B [PMID 9345283, 22494971, 25246272, 30413483]; GSS [PMID 9345283, 18487201]; GSTA1 [PMID 9345283, 16890185]; GSTM1 [PMID 9345283, 21925487, 25420021]; GSTT1 [PMID 25728017, 28903495]; HECTD4 [PMID 28212632, 28903495]; HMOX1 [PMID 9345283, 15602829]; IL1B [PMID 9345283, 10802230]; INS [PMID 7806540, 7809106, 7983051, 8114695, 8144662, 8196603 and 8 more]; KEAP1 [PMID 9345283, 21972102]; KLF4 [PMID 9345283, 21833590]; MPO [PMID 1666626, 9345283, 26047893, 31288001]; MT2A [PMID 22005883, 28903495]; MTHFR [PMID 10334203, 11275476, 24583748]; MVK [PMID 12477733]; MYC [PMID 9345283, 12226097]; MYL2 [PMID 28212632, 28903495]; NFE2L2 [PMID 9345283, 11287661, 19608619, 20124447, 22546375, 24211276 and 3 more]; NNMT [PMID 9345283, 31909875]; NQO1 [PMID 9345283, 19608619, 21034357]; OTUB1 [PMID 9345283, 35234341]; PARK7 [PMID 9345283, 18331584].
HRAS has its state changed by PDGFRB [PMID 1371879, 1377053, 1379346, 1549362, 1569084, 1652056 and 214 more]; PON1 [PMID 9345283, 20079818]; PON3 [PMID 9345283, 20079818]; PTMA [PMID 9345283, 19442654]; RFK [PMID 9345283, 21308351]; SCO1 [PMID 10334203, 11275476, 21563821]; SCO2 [PMID 10334203, 11275476, 21563821, 23345593]; SELENBP1 [PMID 10334203, 11275476, 23720494]; SLC11A2 [PMID 25483413, 28903495]; SLC31A1 [PMID 10334203, 11275476, 23613995, 25594011, 32278528]; SLC31A2 [PMID 10334203, 11275476, 24522273]; SLC39A2 [PMID 9345283, 18385089]; SLC4A7 [PMID 17687451, 28903495]; SLC7A11 [PMID 9345283, 35234341]; SLCO1B1 [PMID 9345283, 16479312]; SMIM1 [PMID 10334203, 11275476, 23720494]; SNCA [PMID 9345283, 27026137, 27424009]; SOD2 [PMID 9345283, 15130278]; SOS1 [PMID 1371879, 1377053, 1379346, 1460037, 1532814, 1549362 and 261 more]; STIM1 [PMID 24953315, 28903495]; TGFB1 [PMID 9345283, 11260395, 14732287, 34769192]; TNF [PMID 9345283, 9535218, 10802230, 20626112, 27793764]; TP53 [PMID 9345283, 12967322]; TRPC1 [PMID 24953315, 28903495]; TYR [PMID 9345283, 20685355].
HRAS has its state changed by VDR [PMID 19515364, 20692022, 23433214, 28903495].
HRAS is affected by 1,2,5,6,9,10-hexabromocyclododecane [PMID 19027819]; 17beta-estradiol [PMID 12117780, 16051634, 21826169, 22467019, 23094148]; 18alpha-glycyrrhetinic acid [PMID 19958823]; 2-(2-amino-3-methoxyphenyl)chromen-4-one [PMID 30619488]; 2-trans,6-trans,10-trans-geranylgeranyl diphosphate [PMID 18625914]; 3-aminobenzamide [PMID 26047893]; 4-octylphenol [PMID 12117780]; 5-aza-2'-deoxycytidine [PMID 19027819]; 5-fluorouracil [PMID 16557594]; Arsenic [PMID 25304211]; Arsenic Trioxide [PMID 18922899, 29633893]; Benzo[a]pyrene-7,8-diol [PMID 11008122]; Copper [PMID 10334203, 11275476]; Docetaxel [PMID 15970518]; Goe 6976 [PMID 19133285]; L-744,832 [PMID 16156861]; LY294002 [PMID 18829283, 23877152, 30619488]; N(alpha)-methyl-L-tryptophan [PMID 31054353]; N-acetyl-L-cysteine [PMID 25199681]; N-hydroxy-4-aminobiphenyl [PMID 11275476]; N-methyl-N'-nitro-N-nitrosoguanidine [PMID 15708576]; NAD [PMID 10334203]; PhIP [PMID 9433479, 11165753, 15132766, 22307971]; Resveratrol [PMID 16369916]; SU6656 [PMID 19133285].
HRAS is affected by Selenium [PMID 19244175]; Siomycin A [PMID 27517622]; U0126 [PMID 20802529]; Vincristine [PMID 16001973]; Vitamin E [PMID 19244175]; acrolein [PMID 32699268]; actinomycin D [PMID 9345283]; aflatoxin B1 [PMID 19770486, 20106945, 22100608, 27153756, 28943387]; alpha-pinene [PMID 32699268]; aristolochic acid A [PMID 33212167]; atrazine [PMID 22378314]; benzene [PMID 33064461]; benzo[a]pyrene [PMID 11008122, 18656336, 19408242, 20064080, 20504355, 21632981 and 1 more]; benzo[a]pyrene diol epoxide I [PMID 18567617]; biphenyl-2-ol [PMID 10334203]; bisphenol A [PMID 21826169]; cadmium dichloride [PMID 23376331]; capsaicin [PMID 9461043]; carbamazepine [PMID 24752500]; cisplatin [PMID 23613995, 27392435]; copper(II) sulfate [PMID 19549813]; crocidolite asbestos [PMID 21570478]; cyclosporin A [PMID 25562108]; deoxycholic acid [PMID 18444174]; dexamethasone [PMID 10807665].
HRAS is affected by dibenzoylmethane [PMID 16051634]; diclofenac [PMID 24752500]; dimethyl sulfoxide [PMID 24834073]; dioxygen [PMID 14971653]; doxorubicin [PMID 16001973, 26047893, 29803840]; enzyme inhibitor [PMID 25825487]; estrogen [PMID 18204794]; ethyl methanesulfonate [PMID 23649840]; farnesol [PMID 12477733]; farnesyl pyrophosphate [PMID 18625914]; formaldehyde [PMID 9149109, 23649840]; glutathione [PMID 9345283]; heptachlor [PMID 1771636]; hydrogen peroxide [PMID 11008122]; hydroquinone [PMID 26047893]; ketoconazole [PMID 36621641]; lead diacetate [PMID 19133285]; lead(0) [PMID 28903495]; limonene [PMID 11802805]; lipopolysaccharide [PMID 18625914, 35953652]; lonafarnib [PMID 15090542]; lovastatin [PMID 16156861, 19360310]; malathion [PMID 18204794, 19787260]; manumycin A [PMID 19958823]; metformin [PMID 29309887].
HRAS is affected by methyl methanesulfonate [PMID 23649840]; mifepristone [PMID 10807665]; naringin [PMID 18296682, 18951945]; nimesulide [PMID 20043093]; obeticholic acid [PMID 27939613]; ozone [PMID 32699268]; paclitaxel [PMID 29309887]; paraquat [PMID 23613995]; parathion [PMID 18204794, 19787260]; perfluorononanoic acid [PMID 25812627]; perfluorooctane-1-sulfonic acid [PMID 25812627]; perfluorooctanoic acid [PMID 25812627]; phorbol 13-acetate 12-myristate [PMID 18922899]; quercetin [PMID 10652438, 21632981]; sevoflurane [PMID 35953652]; silicon dioxide [PMID 25895662]; simvastatin [PMID 18625914, 19360310]; sirolimus [PMID 30619488]; sodium arsenite [PMID 11241755, 12115494, 14691202, 16039940, 16876216, 19464579 and 2 more]; tipifarnib [PMID 15728126]; triciribine [PMID 23877152]; urethane [PMID 10779650, 12765245]; valproic acid [PMID 23179753, 25979313, 29154799]; vinyl carbamate [PMID 12765245]; volatile organic compound [PMID 32699268].
HRAS is affected by zoledronic acid [PMID 11986784, 28871336].
HRAS is in a complex with EGFR; PARP1; SOS1 [PMID 9690470, 12628188, 14681455, 15507210, 15689573, 24550516 and 1 more].